3-hydroxyhexanoyl-CoA (cpd16777) in ModelSEED biochemistry

Formed in:
- H2O + trans-delta2-hexaenoyl-CoA <=> 2 H+ + 3-hydroxyhexanoyl-CoA (rxn12963)
Consumed in:
- NAD + 3-hydroxyhexanoyl-CoA <=> NADH + H+ + 3-Oxohexanoyl-CoA (rxn12971)